microRNA: hsa-miR-7702
Species: Homo sapiens
Database: miRTarBase
Content: experimentally tested microRNA to target interactions; genes are those of the organism named

Weak evidence from HITS-CLIP, PMID 19536157 (1):
PTPRT

Weak evidence from HITS-CLIP, PMID 23313552 (1):
MIDEAS

Weak evidence from HITS-CLIP, PMID 23824327 (10):
SEMA6B PLA2G7 ZSCAN22 FSIP2 GGT6 ZBTB38 RXRA HRH4 ELOVL4 SLC6A20

Weak evidence from HITS-CLIP, PMID 27418678 (2):
LSM5, RAD50

Weak evidence from PAR-CLIP, PMID 20371350 (4):
ANKRD52, EFNA3, PLPBP, YWHAQ

Weak evidence from PAR-CLIP, PMID 22012620 (6):
- ZNF772 (zinc finger protein 772)
- PDCL (phosducin like)
- KY (kyphoscoliosis peptidase)
- STXBP4 (syntaxin binding protein 4)
- PLEKHA2 (pleckstrin homology domain containing A2)
- TNPO1 (transportin 1)

Weak evidence from PAR-CLIP, PMID 22100165 (1):
CYP4V2

Weak evidence from PAR-CLIP, PMID 22291592 (1):
- SH3BP5 (SH3 domain binding protein 5)

Weak evidence from PAR-CLIP, PMID 23446348 (2):
- IREB2 (iron responsive element binding protein 2)
- KCNJ6 (potassium inwardly rectifying channel subfamily J member 6)

Weak evidence from PAR-CLIP, PMID 23592263 (3):
- HBP1 (HMG-box transcription factor 1)
- FOXRED2 (FAD dependent oxidoreductase domain containing 2)
- CBX4 (chromobox 4)

Weak evidence from PAR-CLIP, PMID 24398324 (1):
MCL1

Weak evidence from PAR-CLIP, PMID 26701625 (1):
FXR1
